ferrous chloride
Homo sapiens, Comparative Toxicogenomics Database, MeSH C029451

Ferrous chloride results in decreased expression of mRNA:
- AARD, LMTK1, ABHD15, ABLIM2, ACACB, ACCS, ACP2, ACP5, ADAM8, ADAMTS17, ADCK5, ADM5, ADRA1B, AGFG2, AHRR, AK8, AK9, AKAP3, ALG1L1P, ALX4, AMH, ANGPTL2, ANKMY1, ANKRD11, ANKRD23, ANKRD24, ANKRD31, ANKRD63, APC2, APCDD1, APPBP2, ARFRP1, ARHGAP30, ARMC5, ARMC7, ARMCX2, ARRDC4, ASB13, ATG4B, ATOH8, ATP13A2, ATP6V1E2, MT-ATP8, B3GALT6, B3GALT9, B4GALT6, BAHCC1, BAIAP2L2, BATF2, BBS12, BCDIN3D, BCL11B, BHLHE23, BHLHE40, BICDL2, BICRAL, BMF, BMPER, BRCA2, BRD3OS, BRF1, C12orf43, PRMT2IP, C1orf226, C1orf74, C1QTNF2, C20orf204, C2orf42, C2orf81, C6orf62, C8orf48, CACNG8, CALCRL, CAMK2B, CARD9, CBX6, CBX7, CBY2, CCDC121, CCDC146, CCDC177, CCDC18, CCDC184, CCDC71, CCDC71L, CCDC8, CCDC87, CCDC89, CCNJL, CDC42EP2, CDH20, CDNF, CEBPB, CEL, CENPB, CENPBD1P, CEP162, CFAP44, CFD, CHAC1, CHAMP1, CHMP6, CHST14, CHST8, CHTF8, CIMAP1B, CITED4, CLBA1, CLDN15, CLDN23, CMPK2, COLEC11, CPLANE2, CPTP, CRACDL, CREB3L4, CSF1, CSPG5, CTDSP1, CUX2, CYB5D2, CYP26A1, CYREN, CYS1, CYSRT1, D2HGDH, DAGLA, DDIT4, DDX28, DGAT2, DGCR8, DHFR2, DHRS3, DISP1, DISP3, DKK1, DLX1, DMRTA2, DNAAF19, DNAAF8, DNAJC28, DNAJC30, DOLK, DORIP1, DPP7, DPYSL4, DUXA, DYNC2I2, EDARADD, EEF2K (PMID 35984750)
- EEIG1, EFCAB6, EGLN3, EIF5, ELAC1, ELMO3, EMILIN3, ENDOV, EOMES, EP300, EPB41L4A, EPHA4, EPHB1, EPHB6, EPOP, ETAA1, EXO5, EXOC3L1, F8A1, F8A3, FADD, FAM124A, FAM13B, FAM163B, FAM174B, FAM181B, ZBED8L, FAM20C, FAM217B, FAM222A, FAM53A, FAM86B1, FAM86B2, FAM86C1P, FASTKD3, FBLL1, FBXL14, FERRY3, FEZF1, FGD3, FIBIN, FICD, FJX1, FKBPL, FKRP, FLG, FLRT3, FNDC10, FOXB1, FOXB2, FOXF1, FOXL2, FOXN4, FOXP3, FRAT1, FREM1, FRMD8, FRMPD1, FSAF1, FUS, FZD6, GATM, GCC1, GFRA2, GGACT, GJA5, GLDN, GLI1, GLTPD2, GNB3, GPAA1, GPATCH8, GPER1, GPR19, GPR45, GPT, GRIN3B, GSPT2, HCN4, HDX, HELQ, HES5, HEXD, HEXIM2, HFM1, HGH1, HILPDA, HLX, HOMEZ, HOXA3, HOXA6, HOXA7, HOXB13, HOXB6, HOXB8, HOXD1, HPDL, HPS6, HSD17B1, HSFX3, HYAL1, HYAL3, HYLS1, ICAM1, ID1, ID2, ID3, IFT70A, IGFBP3, IGFBP5, IGLV5-52, IGSF10, IGSF9, IKBIP, ING3, INHBE, INKA2, INSRR, INTS5, IQCC, IRS2, IRS4, ITIH6, JAGN1, JDP2, JMJD4, KANK3, KAT14, KBTBD7, KCNJ5-AS1, KDM4D, KIAA0040, KIAA2012, KLF10, KLF14, KLHDC7B, KLHL32, KLHL35, KLKB1, KRCC1, L3HYPDH, LBHD1, LCMT2, LENG9, LFNG, LHX1, LIAT1, LIPT2, LMF1, LPXN (PMID 35984750)
- LRAT, LRRC17, LRRC8D, LRRN2, LZTS1, MAEA, MAGIX, MAMDC4, MAML3, MAP2K6, MASP2, MBD3, MBLAC2, MCF2L, MECOM, MED18, MEGF8, MEIS2, MEPCE, METAP1D, METTL18, METTL27, MOB3A, MOCS3, MRM1, MRM2, MSC, MTG1, MTHFR, MTHFSD, MTRES1, MTRFR, MUC6, MYH3, MYL5, MYRIP, NAGS, NAP1L2, NAP1L3, NBPF1, NBPF26, NCOA5, MT-ND3, NECTIN1, NFKBIA, NHLRC4, NIPAL1, NKX2-3, NKX2-8, NKX3-1, NOG, NOTCH3, NOXRED1, NPBWR1, NPIPB2, NPTX1, NT5DC2, NTMT2, NUTM2A, NUTM2D, OCA2, ODAD4, OSR1, OTX1, OVCA2, OXER1, OXGR1, OXSM, PAFAH2, PALB2, PALMD, PARS2, PDE4B, PDGFRA, PEX11A, PEX11G, PEX12, PGAM2, PGBD2, PHF23, PHLDA3, PIGM, PIK3R3, PILRA, PJVK, PKD2, PKDCC, PKDREJ, PLPPR4, PNMA8B, PNPLA7, POGLUT1, POLN, POLR3H, POU3F1, PPCDC, PPM1M, PPP1R10, PPP1R3G, PRCD, PRDM11, PRDM12, PRIMA1, PRMT6, PRPH, PRR22, PRR29, PRRT1, PRRT3, PRX, PSKH1, PTGER4, PTGES3L-AARSD1, PTPN5, PTPRN2, PWWP3B, PYCR3, RAB20, RAB23, RAB36, RAB6D, RARB, RASL11B, RASSF10, RBM4B, RETREG1, RFX6, RFXAP, RIBC2, RIMBP3, RIPK1, RNF144B, RNF207, RNF212B, RNF224, RPP25, RPRD2, RPRML, RPS6KA4, RWDD2A, SAMD11, SAMD9, SCAND3, SCYL3, SECTM1, SEMA3B, SEMA4B, SERTM1, SESN2, SFMBT2 (PMID 35984750)
- SFPQ, SH3BP5L, SHC4, SIX5, SLC13A5, SLC16A11, SLC16A13, SLC24A2, SLC25A45, SLC29A3, SLC30A6, SLC33A2, SLC38A10, SLC38A12, SLC38A2, SLC40A1, SLC45A4, SLC6A1, SLC6A9, SLC9A8, SLF2, SLITRK3, SMAD6, SMIM10L2B, SORCS2, SOX18, SOX21, SP9, SPATA2L, SPHK2, SPMIP1, SPRN, SREBF1, SRSF6, SSPOP, STC1, STC2, STK38, STPG3, STX16-NPEPL1, STX18, SUFU, SUGP1, SUOX, SWSAP1, SYNDIG1, TADA2A, TCF7, TEDC1, TEKT4, TENM4, TEPSIN, TEX22, TFRC, THAP7, THEM6, THNSL1, TIGD2, TIGD3, TIGD5, TIGD6, TIRAP, TKFC, TLCD1, TLNRD1, TM2D2, TMEM102, TMEM200C, TMEM229A, TMEM250, TMEM253, TMEM80, TMEM86A, TMIE, TMT1B, TNFRSF19, TOB2, TOE1, TOR4A, TOX3, TPSG1, TRAK2, TRAM2, TRIB2, TRIB3, TRIL, TRMO, TSC22D3, TSNAXIP1, TSPAN10, TSSK6, TST, TTC12, TTC36, TTPAL, TUSC1, TXNIP, TYMP, TYSND1, UBE2QL1, UFSP1, UNC5B, URGCP, USH1G, USP40, USP51, VANGL1, VGLL2, VPS18, WNT5A, ZBED1, ZBED3, ZBTB14, ZBTB38, ZBTB4, ZBTB42, ZBTB9, ZC3H10, ZC3H4, ZCCHC14, ZFHX2, ZIC1, ZKSCAN4, ZNF14, ZNF155, ZNF17, ZNF180, ZNF181, ZNF19, ZNF200, ZNF202, ZNF213, ZNF214, ZNF222, ZNF223, ZNF225, ZNF235, ZNF239, ZNF287, ZNF30, ZNF302, ZNF319, ZNF324, ZNF324B, ZNF334, ZNF37A, ZNF395, ZNF396, ZNF408, ZNF41 (PMID 35984750)
- ZNF416, ZNF425, ZNF446, ZNF469, ZNF473, ZNF490, ZNF497, ZNF547, ZNF549, ZNF551, ZNF552, ZNF554, ZNF572, ZNF582, ZNF583, ZNF587B, ZNF594, ZNF606, ZNF611, ZNF613, ZNF616, ZNF620, ZNF623, ZNF629, ZNF658, ZNF688, ZNF691, ZNF696, ZNF747, ZNF75A, ZNF764, ZNF773, ZNF778, ZNF783, ZNF784, ZNF786, ZNF79, ZNF804A, ZNF827, ZNF837, ZNF843, ZNF853, ZSCAN16, ZSCAN25, ZSCAN31, ZSCAN32, ZSCAN5A, ZSWIM3 (PMID 35984750)

Ferrous chloride results in increased expression of mRNA:
- ACSM3, ADAMTS1, ADARB2, AMBN, ANKRD1, ANXA1, AOC2, AOC3, APOBEC3B, APOE, ARC, ARL6IP1, ARPP19, ART4, BAALC, BCAS1, BCL2L2-PABPN1, BRD2, BTG3, C11orf96, C5AR2, CAPN5, CASP8, CCN1, CCN3, CD209, CD24, CD38, CD44, CD68, CDKN1A, CFAP221, CFAP45, CGA, CIART, CKS1B, CKS2, CLDN18, CLIC1, CLK3, CLU, CRABP2, CREBRF, CSRNP1, CTSB, CYP1B1, DDR2, DDX3X, DLG4, DNAH17, DNAJB1, DNAJB9, DUSP5, DYNLT2, EBLN2, EDIL3, EID3, EIF4A2, ELK4, EMP3, EPCAM, EPHA2, EPHA6, ERC2, ERRFI1, ETV5, EZHIP, FANCB, FBLN2, FGF9, FLNA, FOS, FOSL1, FRMD1, FTL, GAB2, GABARAPL1, GADD45A, GADD45B, GADD45G, GDF15, GEM, GLIPR1, GLUL, GNGT1, GPNMB, GPR3, GPR63, GSTP1, H1-2, H2AC11, H2AC13, H2AC19, H2AC20, H2AC25, H2AC6, H2AC8, H2BC11, H2BC17, H2BC18, H2BC21, H2BC26, H2BC5, H2BC9, H3-7, H3C1, H3C10, H3C13, H3C2, H4C15, H4C5, H4C9, HAND1, HDAC9, HERPUD1, HJURP, HMGCS1, HMOX1, HOXC5, HSP90B1, HSPA1A, HSPA1B, HSPA2, HSPA5, HSPA6, HSPA8, HSPB8, IGF2, IL12A, INSIG1, JUN, JUNB, KCTD13, KLF4, KLF6, KLHL11, KLHL15, KLHL28, KPNA2, KPNA4, KRT17, KRT75, KRTAP19-1, L1CAM, LANCL3, LATS2, LCORL, LGALS1, LSMEM1, LYSMD1 (PMID 35984750)
- MAFF, MAFG, MALL, MATN4, ME3, MFSD2A, MID2, MLF1, MLLT11, MPZ, MSMO1, MSN, MTRNR2L1, MTRNR2L10, MTRNR2L12, MTRNR2L3, MTRNR2L6, MTRNR2L8, MVP, MXD1, NDRG1, NEFM, NEK2, NFIL3, NGFR, NKX6-2, NME1-NME2, NPNT, NQO1, NR4A2, NRARP, NT5DC4, OR8G1, OSBPL10, OSTN, OTUD1, PALM3, PCGF1, PER3, PHF24, PHLDA2, PIM1, PIP4P2, PLEKHG6, PLPP2, PMAIP1, PNN, PNP, POU5F1, PPM1B, PPP1R15A, PPP1R18, PROM2, PRR18, PTGFR, RAPH1, RBM15, RBM24, RCAN2, RELB, RHOB, RNF103-CHMP3, RNF169, RO60, RPS10-NUDT3, RRM2, RSPO2, RSRC2, RSRP1, SAT1, SAXO4, SDR9C7, SEC16B, SEC24D, SERPINF2, SH2D3C, SHISA2, SLC16A4, SLC36A2, SLC71A3P, SLIT2, SOX4, SPIN2A, STX3, SYT11, SYT16, TAC1, TCERG1L, TIPARP, TMEM236, TMEM40, TMSB4X, TNC, TNFRSF10D, TNFRSF12A, TNFSF9, TOMM34, TOMM6, TRMT11, TVP23C, UBA7, UBC, UBE2L6, UHMK1, UHRF2, VWA7, YOD1, ZBTB43, ZFP36, ZFP36L1, ZMAT3, ZNF449, ZNF596, ZNF697 (PMID 35984750)

Ferrous chloride affects the expression of mRNA:
- ATF3, DUSP1 (PMID 35984750)

Ferrous chloride affects the folding of protein:
- SNCA (PMID 11553618)

Interactions in context:
- [benzyloxycarbonylleucyl-leucyl-leucine aldehyde co-treated with Ketoglutaric Acids co-treated with Ascorbic Acid co-treated with ferrous chloride] promotes the reaction [VHL protein binds to HIF1A protein] (PMID 19263519)
- ferrous chloride inhibits the reaction [sodium arsenite results in decreased hydroxylation of HIF1A protein] (PMID 24188932)
- ferrous chloride inhibits the reaction [sodium arsenite results in increased expression of HIF1A protein] (PMID 24188932)
- manganese chloride inhibits the reaction [[benzyloxycarbonylleucyl-leucyl-leucine aldehyde co-treated with Ketoglutaric Acids co-treated with Ascorbic Acid co-treated with ferrous chloride] promotes the reaction [VHL protein binds to HIF1A protein]] (PMID 19263519)
- [Ketoglutaric Acids co-treated with Ascorbic Acid co-treated with ferrous chloride] results in increased activity of P4HTM protein (PMID 19263519)
- Cytarabine promotes the reaction [SNCA protein mutant form results in increased susceptibility to ferrous chloride] (PMID 14535945)
- Hydroxyurea promotes the reaction [SNCA protein mutant form results in increased susceptibility to ferrous chloride] (PMID 14535945)
- SNCA protein mutant form results in increased susceptibility to ferrous chloride (PMID 14535945)
- ferrous chloride inhibits the reaction [Adenosine Diphosphate Ribose results in increased activity of TRPM2 protein] (PMID 22750002)

Effects on cell and tissue processes:
- ferrous chloride inhibits the reaction [acetovanillone inhibits the reaction [[Paraquat co-treated with Maneb] results in decreased cell growth]], in Dopaminergic Neurons, Cell Line, Tumor (PMID 30797899)
- ferrous chloride promotes the reaction [[Paraquat co-treated with Maneb] results in decreased cell growth], in Dopaminergic Neurons, Cell Line, Tumor (PMID 30797899)
- ferrous chloride results in decreased cellular metabolic process, in Neurons, Cell Line, Tumor (PMID 35984750)
- ferrous chloride promotes the reaction [[Paraquat co-treated with Maneb] results in increased ferroptosis], in Dopaminergic Neurons, Cell Line, Tumor (PMID 30797899)
- ferrous chloride results in increased negative regulation of cellular respiration, in Bronchi, Epithelial Cells, Cell Line, Transformed (PMID 33320250)
- ferrous chloride results in increased negative regulation of cellular respiration, in Lung, Fibroblasts, Cells, Cultured (PMID 33320250)
